Pathway: dimethylallyl diphosphate biosynthesis
Organism: Phaffia rhodozyma (Yeast) (Xanthophyllomyces dendrorhous)

Class: Isoprenoid biosynthesis

Sub-pathway: dimethylallyl diphosphate from isopentenyl diphosphate
Step 1 of 1: Isopentenyl-diphosphate delta-isomerase, gene IDI, UniProt O42641, EC 5.3.3.2
  isopentenyl diphosphate => dimethylallyl diphosphate [RHEA:23284] PMID:9182699
  Cofactors: Mg(2+)
  Location: Cytoplasm
  Evidence for the pathway: experimental (PMID:9182699)
